Slc17a7+Gls2
Organism: Mus musculus

Receptors in cell-cell communication lists:
- Gria1 (Glutamate receptor 1): listed by CellChatDB v2; Glutamate signalling; non-protein signaling; PMID 24155668, 14612154
- Gria2 (Glutamate receptor 2): listed by CellChatDB v2; Glutamate signalling; non-protein signaling; PMID 24155668, 14612154
- Gria3 (Glutamate receptor 3): listed by CellChatDB v2; Glutamate signalling; non-protein signaling; PMID 24155668, 14612154
- Gria4 (Glutamate receptor 4): listed by CellChatDB v2; Glutamate signalling; non-protein signaling; PMID 24155668, 14612154
- Grik1 (Glutamate receptor ionotropic, kainate 1): listed by CellChatDB v2; Glutamate signalling; non-protein signaling; PMID 24155668, 14612154
- Grik1+Grik4: listed by CellChatDB v2; Glutamate signalling; non-protein signaling; PMID 24155668, 31776169, 32594024
- Grik1+Grik5: listed by CellChatDB v2; Glutamate signalling; non-protein signaling; PMID 24155668, 31776169, 32594024
- Grik2 (Glutamate receptor ionotropic, kainate 2): listed by CellChatDB v2; Glutamate signalling; non-protein signaling; PMID 24155668, 14612154
- Grik2+Grik4: listed by CellChatDB v2; Glutamate signalling; non-protein signaling; PMID 24155668, 31776169, 32594024
- Grik2+Grik5: listed by CellChatDB v2; Glutamate signalling; non-protein signaling; PMID 24155668, 31776169, 32594024
- Grik3 (Glutamate receptor ionotropic, kainate 3): listed by CellChatDB v2; Glutamate signalling; non-protein signaling; PMID 24155668, 14612154
- Grik3+Grik4: listed by CellChatDB v2; Glutamate signalling; non-protein signaling; PMID 24155668, 31776169, 32594024
- Grik3+Grik5: listed by CellChatDB v2; Glutamate signalling; non-protein signaling; PMID 24155668, 31776169, 32594024
- Grin1+Grin2a: listed by CellChatDB v2; Glutamate signalling; non-protein signaling; PMID 24155668, 31776169, 32594024
- Grin1+Grin2b: listed by CellChatDB v2; Glutamate signalling; non-protein signaling; PMID 24155668, 31776169, 32594024
- Grin1+Grin2c: listed by CellChatDB v2; Glutamate signalling; non-protein signaling; PMID 24155668, 31776169, 32594024
- Grin1+Grin2d: listed by CellChatDB v2; Glutamate signalling; non-protein signaling; PMID 24155668, 31776169, 32594024
- Grm1 (Metabotropic glutamate receptor 1): listed by CellChatDB v2; Glutamate signalling; non-protein signaling; PMID 24155668, 14612154
- Grm2 (Metabotropic glutamate receptor 2): listed by CellChatDB v2; Glutamate signalling; non-protein signaling; PMID 24155668, 14612154
- Grm3 (Metabotropic glutamate receptor 3): listed by CellChatDB v2; Glutamate signalling; non-protein signaling; PMID 24155668, 14612154
- Grm4 (Metabotropic glutamate receptor 4): listed by CellChatDB v2; Glutamate signalling; non-protein signaling; PMID 24155668, 14612154
- Grm5 (Metabotropic glutamate receptor 5): listed by CellChatDB v2; Glutamate signalling; non-protein signaling; PMID 24155668, 14612154
- Grm6 (Metabotropic glutamate receptor 6): listed by CellChatDB v2; Glutamate signalling; non-protein signaling; PMID 24155668, 14612154
- Grm7 (Metabotropic glutamate receptor 7): listed by CellChatDB v2; Glutamate signalling; non-protein signaling; PMID 24155668, 14612154
- Grm8 (Metabotropic glutamate receptor 8): listed by CellChatDB v2; Glutamate signalling; non-protein signaling; PMID 24155668, 14612154